# LYN (LYN proto-oncogene, Src family tyrosine kinase)

Organism: Homo sapiens
Source: PhosphoSitePlus regulatory sites

Modified sites with a known effect (4):
- S13 phosphorylation: SKGKDSLsDDGVDLK | function: intracellular localization | PMID 33004926
- Y32 phosphorylation: RNTERTIyVRDPTSN | function: phosphorylation | process: carcinogenesis, induced; cell growth, induced | note: induces phosphorylation at Y397 MCM7 phosphorylation | PMID 23764002
- Y397 phosphorylation: RVIEDNEyTAREGAK | domain PK_Tyr_Ser-Thr | function: molecular association, regulation; enzymatic activity, induced | process: DNA repair, induced; carcinogenesis, induced; cell motility, induced; cell growth, induced; apoptosis, inhibited; signaling pathway regulation; cell growth, altered | protein binding: STAT3 (induced); PAG (induced) | note: induces cytokine signaling | PMID 15626731; 18070987; 19175793; 20564182; 29050963; 29989005; 33512474
- Y508 phosphorylation: YTATEGQyQQQP___ | function: molecular association, regulation; enzymatic activity, inhibited; activity, inhibited; phosphorylation; enzymatic activity, induced | process: carcinogenesis, induced; cell growth, induced; apoptosis, inhibited; signaling pathway regulation | protein binding: STAT3 (induced); PAG (induced) | note: inhibits autophosphorylation at Y397; NF-kB pathway | PMID 15626731; 18070987; 19175793; 36122175

Protein type: EC 2.7.10.2; KINASE; Kinase, protein; Oncoprotein; Protein kinase, TK; Protein kinase, tyrosine (non-receptor)
UniProt: P07948
